Organism: Mus musculus

Receptors in cell-cell communication lists:
Nrxn1 (Neurexin-1): listed by Baccin 2020, Cain 2020, CellTalkDB, ConnectomeDB2025, LIANA mouse consensus, NicheNet v1, OmniPath ligrecextra, Skelly 2018; inferred from the human pair; stimulation; secreted ligand; curators' verdict: not expressed; PMID 9856994, 31566781
Nrxn2 (Neurexin-2): listed by Baccin 2020, Cain 2020, CellTalkDB, ConnectomeDB2025, LIANA mouse consensus, NicheNet v1, OmniPath ligrecextra, Skelly 2018; inferred from the human pair; stimulation; secreted ligand; curators' verdict: not expressed; PMID 9856994, 31566781
Nrxn3 (Neurexin-3): listed by Baccin 2020, Cain 2020, CellTalkDB, ConnectomeDB2025, NicheNet v1, OmniPath ligrecextra, Skelly 2018; inferred from the human pair; secreted ligand; curators' verdict: not expressed; PMID 9856994, 31566781

Ligand: Nxph3
Protein name: Neurexophilin-3